OR5A1 (Homo sapiens): relations recorded in Comparative Toxicogenomics Database
Gene-to-gene relations here were derived automatically, often by joining two papers through a shared chemical. They need not mean that one gene acts on the other.

OR5A1 is affected by CGP 52608 [PMID 28238834]; benzo[a]pyrene [PMID 27901495].
OR5A1 is in a complex with RORA.